MNXR204141: reaction in the MetaNetX namespace

Reaction: GDP (MNXM1103285) + Adenosyl cobinamide phosphate (MNXM1560922) = GTP (MNXM1103553) + Adenosyl cobinamide (MNXM1560921) + H(+) (MNXM1)
Mass and charge balanced.
Compounds:
- GDP (MNXM1103285; chebi:58189), C10H12N5O11P2, charge -3, SMILES NC1=NC2=C(N=CN2[C@@H]2O[C@H](COP(=O)([O-])OP(=O)([O-])[O-])[C@@H](O)[C@H]2O)C(=O)N1
- Adenosyl cobinamide phosphate (MNXM1560922; vmhM:adocbip), C58H85CoN16O14P, charge 1, SMILES [CH2][C@H]1O[C@@H](N2C=NC3=C(N)N=CN=C32)[C@H](O)[C@@H]1O.[Co+2].[H]/N=C(\O)CC[C@@H]1C2=C(C)C3=N[C@H]([C@H](C/C(O)=N\[H])[C@@]3(C)CCC(O)=NC[C@@H](C)OP(=O)(O)O)[C@]3(C)NC(=C(C)C4=NC(=CC(=N2)C1(C)C)[C@@H](CCC([NH-])=O)[C@]4(C)C/C(O)=N/[H])[C@@H](CC/C(O)=N/[H])[C@]3(C)C/C(O)=N/[H]
- GTP (MNXM1103553; chebi:37565), C10H12N5O14P3, charge -4, SMILES NC1=NC2=C(N=CN2[C@@H]2O[C@H](COP(=O)([O-])OP(=O)([O-])OP(=O)([O-])[O-])[C@@H](O)[C@H]2O)C(=O)N1
- Adenosyl cobinamide (MNXM1560921; vmhM:adocbi), C58H84CoN16O11, charge 1, SMILES [CH2][C@H]1O[C@@H](N2C=NC3=C(N)N=CN=C32)[C@H](O)[C@@H]1O.[Co+2].[H]/N=C(\O)C[C@H]1[C@H]2N=C(C(C)=C3N=C(C=C4N=C(C(C)=C5N[C@]2(C)[C@@](C)(C/C(O)=N/[H])[C@@H]5CC/C(O)=N\[H])[C@@](C)(C/C(O)=N/[H])[C@@H]4CCC([NH-])=O)C(C)(C)[C@@H]3CC/C(O)=N\[H])[C@]1(C)CCC(O)=NC[C@@H](C)O
- H(+) (MNXM1; mnx:PROTON), H, charge 1, SMILES [H+]

The same reaction in each source database:
- VMH ADOCBIK2: GTP + Adenosyl cobinamide => h + Adenosyl cobinamide phosphate + GDP
